Organism: Mus musculus
Assembly: Heteropentamer

Components:
Chrna4 processed chain (Neuronal acetylcholine receptor subunit alpha-4, UniProt O70174-PRO_0000000352), 2 copies
Chrnb2 processed chain (Neuronal acetylcholine receptor subunit beta-2, UniProt Q9ERK7-PRO_0000000380), 3 copies

Ligands: acetylcholine (CHEBI:15355); nicotine (CHEBI:18723)
ChEMBL targets: CHEMBL3301382
Evidence: biological system reconstruction evidence based on orthology evidence used in manual assertion (ECO:0005544)
References: PMID 24144909, PMID 15470079, PMID 25869137, PMID 19126755, PMID 10353988, PMID 19481063, PMID 25460185

Complex: Neuronal nicotinic acetylcholine receptor complex, 2xalpha4-3xbeta2
Complex Portal accession: CPX-169
Also called: ionotropic acetylcholine receptor complex; neuronal acetylcholine receptor; alpha4-beta2; neuronal nicotinic acetylcholine-gated ion channel complex; neuronal nicotinic cholinergic receptor complex, alpha4-beta2; neuronal nicotinic acetylcholine-gated receptor-channel complex; neuronal nicotinic acetylcholine-gated cation channel complex; neuronal nicotinic acetylcholine-gated receptor complex

A ligand-gated ion channel receptor complex that is sensitive to endogenous achetylcholine and exogenous nicotinic agents. Ligand binding causes a conformational change of the receptor resulting in the formation of a pore that is permeable to Na+ and/or Ca2+ (inward) and K+ (outward) thereby depolarising the neuron. Mediates fast, short-lived, mainly pre-synaptic transmission of neurotransmitters. Major receptor in Central Nervous System and predominantly found in cerebellum, cortex, forebrain, hippocampus, mesencephalon, striatum, superior colliculus and thalamus. Up-regulated by pro-inflammatory cytokines, for example TNF-alpha.

Properties: The alpha4-beta2 complex is found with stoichiometry of 2:3 and 3:2 (CPX-167); the 2:3-type is the receptor that is most sensitive to nicotine exposure and desensitisation. Upon chronic exposure it takes over from the 3:2-type. The 3:2-type is the acetylcholine receptor most permeable to Ca2+. The alpha subunit always supplies the ‘plus’-side of the ligand binding interface and determines ligand affinity whilst any subunit can supply the ‘minus’-binding side which determines ligand selectivity. At least two ligand binding sides are present. Each subunit has four transmembrane domains and the transmembrane domains line the channel, influencing channel conductance and ion selectivity. Signal sequences guide cotranslational assembly in the ER membrane. Palmitoylation of cysteine residues during assembly influences cell-specific expression on the plasma membrane. N-linked, NH2-terminal glycosylation is required for insertion into the plasma membrane. Phosphorylation of the cytoplasmic loop regulates assembly, expression and function. MW ~290 kD for pentamer.

Gene Ontology: nicotinic acetylcholine-gated receptor-channel complex (GO:0005892); acetylcholine-gated cation channel activity (GO:0022848); membrane depolarization (GO:0051899); acetylcholine binding (GO:0042166)